Organism: Rattus norvegicus
Source: PhosphoSitePlus regulatory sites

Modified sites with a known effect (1):
- S24 phosphorylation: QAAPKAPsKKEKKKG | function: molecular association, regulation | process: transcription, altered | protein binding: MIB1 (induced) | PMID 11812785

Protein: Dab2 (DAB adaptor protein 2)
Protein type: Adaptor/scaffold; Tumor suppressor
UniProt: O88797
